[Phe13]bombesin
Type: peptide

Targets:
BB1 receptor [Nmbr] (agonist, full agonist; pKi 6.5-8.2; rat; PMID 10454496, 9325344, 10353842)
BB2 receptor [GRPR] (agonist, full agonist; pKi 7.5-8.7; human; PMID 10454496)
BB2 receptor [Grpr] (agonist, full agonist; pKi 9.1; rat; PMID 9325344, 10353842)